Reaction: 3-oxo-(13Z,16Z,19Z)-docosatrienoyl-CoA + CO2 + CoA = malonyl-CoA + (11Z,14Z,17Z)-eicosatrienoyl-CoA + H(+)
Mass and charge balanced.
Compounds:
- 3-oxo-(13Z,16Z,19Z)-docosatrienoyl-CoA (MNXM1103998; chebi:74329), C43H66N7O18P3S, charge -4, SMILES CC/C=C\C/C=C\C/C=C\CCCCCCCCCC(=O)CC(=O)SCCNC(=O)CCNC(=O)[C@H](O)C(C)(C)COP(=O)([O-])OP(=O)([O-])OC[C@H]1O[C@@H](N2C=NC3=C2N=CN=C3N)[C@H](O)[C@@H]1OP(=O)([O-])[O-]
- CO2 (MNXM13; chebi:16526), CO2, charge 0, SMILES O=C=O
- CoA (MNXM727276; chebi:57287), C21H32N7O16P3S, charge -4, SMILES CC(C)(COP(=O)([O-])OP(=O)([O-])OC[C@H]1O[C@@H](N2C=NC3=C2N=CN=C3N)[C@H](O)[C@@H]1OP(=O)([O-])[O-])[C@@H](O)C(=O)NCCC(=O)NCCS
- malonyl-CoA (MNXM1106093; chebi:57384), C24H33N7O19P3S, charge -5, SMILES CC(C)(COP(=O)([O-])OP(=O)([O-])OC[C@H]1O[C@@H](N2C=NC3=C2N=CN=C3N)[C@H](O)[C@@H]1OP(=O)([O-])[O-])[C@@H](O)C(=O)NCCC(=O)NCCSC(=O)CC(=O)[O-]
- (11Z,14Z,17Z)-eicosatrienoyl-CoA (MNXM1363913; chebi:74328), C41H64N7O17P3S, charge -4, SMILES CC/C=C\C/C=C\C/C=C\CCCCCCCCCC(=O)SCCNC(=O)CCNC(=O)[C@H](O)C(C)(C)COP(=O)([O-])OP(=O)([O-])OC[C@H]1O[C@@H](N2C=NC3=C2N=CN=C3N)[C@H](O)[C@@H]1OP(=O)([O-])[O-]
- H(+) (MNXM1; mnx:PROTON), H, charge 1, SMILES [H+]

The same reaction in each source database:
- BiGG: CO2 CO2 + Coenzyme A + 3-Oxo-Docosa-13,16,19-All-Cis-Trienoyl Coenzyme A = H+ + Malonyl CoA C24H33N7O19P3S + 11Z,14Z,17Z-Eicosatrienoyl Coenzyme A
- Rhea: (11Z,14Z,17Z)-eicosatrienoyl-CoA + malonyl-CoA + H(+) = 3-oxo-(13Z,16Z,19Z)-docosatrienoyl-CoA + CO2 + CoA
- VMH: h + Malonyl-CoA + 11Z,14Z,17Z-Eicosatrienoyl Coenzyme A => Carbon dioxide + Coenzyme A + 3-Oxo-Docosa-13,16,19-All-Cis-Trienoyl Coenzyme A

Names: Very-Long-Chain 3-Oxoacyl Coenzyme A Synthase

Source identifiers: BiGG HMR_2540, Rhea 37003, VMH HMR_2540
MetaNetX MNXR190340
